Complex: MORF2 histone acetyltransferase complex
Organism: Homo sapiens
Complex Portal accession: CPX-739
Also called: BRPF2:ING5:KAT6B:MEAF6 complex; BRL:ING5:KAT6B:MEAF6 complex; BRD1:ING5:KAT6B:CENP-28 complex; BRD1:ING5:KAT6B:EAF6 complex; BRD1:ING5:MORF:MEAF6 complex; BRD1:ING5:MYST4:MEAF6 complex; BRD1:ING5:MOZ2:MEAF6 complex; BRD1:ING5:KIAA0383:MEAF6 complex; MORF HAT complex

Regulates chromatin modification and structure via histone acetylation. The MORF2 complex is a histone H4-specific acetyltransferase which acetylates free histones H3, H4, H2A and H2B and has been shown to control expression of HOX genes. The complex is a strong co-activator of the RUNX transcription factors, the master regulators of hematopoiesis and is required for the development and maintenance of hematopoietic stem cells.

Properties: The BRD1 subunit acts as a scaffold protein for this complex. The ING5 subunit has a PHD-type zinc finger that mediates binding to histone H3 methylated at lysine 4 (H3K4me3), which appears to stimulate the activity of this complex. Histone acetylation by KAT6B increases the affinity of the MORF HAT complex for chromatin through binding of the BRD1 bromodomain and KAT6B PHD12 to the acetyllysine modifications, thus creating a positive feedback loop, increasing acetylation of chromatin and up-regulating gene expression.

Gene Ontology: regulation of developmental process (GO:0050793); MOZ/MORF histone acetyltransferase complex (GO:0070776); histone acetyltransferase activity (GO:0004402); regulation of transcription, DNA-templated (GO:0006355); nucleus (GO:0005634); regulation of hemopoiesis (GO:1903706)

Components:
1. BRD1 (Bromodomain-containing protein 1, UniProt O95696)
2. KAT6B (Histone acetyltransferase KAT6B, UniProt Q8WYB5)
3. ING5 (Inhibitor of growth protein 5, UniProt Q8WYH8)
4. MEAF6 (Chromatin modification-related protein MEAF6, UniProt Q9HAF1)

Disease: Mutations affecting KAT6B cause the Ohdo syndrome, SBBYS variant (MONDO:0011365): A syndrome characterized by distinctive facial appearance with severe blepharophimosis, an immobile mask-like face, a bulbous nasal tip, and a small mouth with a thin upper lip. The condition presents in infancy with severe hypotonia and feeding problems. Associated skeletal problems include joint laxity, abnormally long thumbs and great toes, and dislocated or hypoplastic patellae. Structural cardiac defects are present in around 50% of cases, and dental anomalies, including small and pointed teeth, are common. Optic atrophy and conductive or sensorineural deafness are repeatedly reported. Many affected individuals have abnormalities of thyroid structure or function. SBBYSS is usually associated with severe mental retardation, delayed motor milestones, and significantly impaired speech.; Mutations affecting KAT6B cause the Genitopatellar syndrome (MONDO:0011640): A rare disorder consisting of microcephaly, severe psychomotor retardation, and characteristic coarse facial features, including broad nose and small or retracted chin, associated with congenital flexion contractures of the lower extremities, abnormal or missing patellae, and urogenital anomalies.
EC: 2.3.1.48
Reactome: R-HSA-3318490
hu.MAP: huMAP3_03602.1
Evidence: biological system reconstruction evidence based on inference from background scientific knowledge used in manual assertion (ECO:0005547)
References: PMID 16387653, PMID 18794358